MNXR197880: isohexenylglutaconyl-CoA hydratase

Reaction: 3-(4-methylpent-3-en-1-yl)-pent-2-enedioyl-CoA + H2O = 3-hydroxy-3-(4-methylpent-3-en-1-yl)glutaryl-CoA
Mass and charge balanced.
EC numbers: 4.2.1.57 (isohexenylglutaconyl-CoA hydratase)

The same reaction in each source database:
- MetaCyc ISOHEXENYLGLUTACONYL-COA-HYDRATASE-RXN: 3-hydroxy-3-(4-methylpent-3-en-1-yl)glutaryl-CoA <= 3-(4-methylpent-3-en-1-yl)-pent-2-enedioyl-CoA + H2O
